Organism: Homo sapiens

Regulation collected from pathway and interaction resources:
- AR (Androgen receptor) regulates transcription of [this gene product] [HTRIdb; PMID 20610535]

Intercellular roles and location: intracellular, transmembrane

Target: FBXW12
Identifier: Q6X9E4
Protein name: F-box/WD repeat-containing protein 12